MNXR148838: galactosylgalactosylxylosylprotein 3-beta-glucuronosyltransferase

Reaction: UDP + G00157 = UDP-D-glucuronate + G00156
Not balanced or not checked.
Compounds:
- UDP (MNXM1102130; keggG:G10619)
- G00157 (MNXM730351; keggG:G00157)
- UDP-D-glucuronate (MNXM1104892; keggG:G10612)
- G00156 (MNXM730274; keggG:G00156)
EC numbers: 2.4.1.135 (galactosylgalactosylxylosylprotein 3-beta-glucuronosyltransferase)

The same reaction in each source database:
- KEGG R05928: UDP-D-glucuronate + G00156 <=> UDP + G00157
